A lipid-related gene of Caenorhabditis elegans (LIPID MAPS Proteome Database).

EC Number: 2.4.1.101
Catalytic Activity: UDP-N-acetyl-D-glucosamine + 3-(alpha-D- mannosyl)-beta-D-mannosyl-R = UDP + 3-(2-(N-acetyl-beta-D- glucosaminyl)-alpha-D-mannosyl)-beta-D-mannosyl-R.
Cofactor: Name=Mn(2+); Xref=ChEBI:CHEBI:29035; Evidence={ECO:0000250}; Note=The cofactor is mostly bound to the substrate. {ECO:0000250};
Function: Initiates complex N-linked carbohydrate formation. Essential for the conversion of high-mannose to hybrid and complex N-glycans (By similarity). {ECO:0000250}.
Pathway: Protein modification; protein glycosylation.
Similarity: Belongs to the glycosyltransferase 13 family. {ECO:0000305}.
Subcellular Location: Golgi apparatus membrane {ECO:0000250}; Single-pass type II membrane protein {ECO:0000250}.
KEGG pathways: Metabolic pathways; N-Glycan biosynthesis
Reactome pathways: N-glycan trimming and elongation in the cis-Golgi
GO function: alpha-1,3-mannosylglycoprotein 2-beta-N-acetylglucosaminyltransferase activity (ISS); metal ion binding (IEA)
GO process: protein N-linked glycosylation (ISS)
GO component: Golgi medial cisterna (ISS); integral component of membrane (IEA); perinuclear region of cytoplasm (IDA)
Domains: Glycosyl transferase, family 13; Nucleotide-diphospho-sugar transferases

Name of this entry: gly-13, Protein GLY-13 (Caenorhabditis elegans).